ubiquitin specific peptidase 5
Class: enzyme
Family: C19: Ubiquitin-specific protease
Genes: human USP5; mouse Usp5; rat Usp5

Ligands:
1. vialinin A (inhibitor, inhibition; pKi 5.4; human; PMID 23791076)